A lipid-related gene of Mus musculus (LIPID MAPS Proteome Database).

Similarity: Belongs to the G-protein coupled receptor 1 family.
GO function: leukotriene B4 receptor activity (IDA)
GO process: inflammatory response (IEA); signal transduction (IDA)
GO component: integral component of membrane (IEA)
Domains: G protein-coupled receptor, rhodopsin-like; GPCR, rhodopsin-like, 7TM; Leukotriene B4 receptor; Leukotriene B4 type 1 receptor

Name of this entry: Ltb4r1, leukotriene B4 receptor 1 (Mus musculus).